RHEA:74595: (2S,3R)-3-methyl-L-aspartate = mesaconate + NH4(+)

Left side:
- (2S,3R)-3-methyl-L-aspartate [erythro-3-methyl-L-aspartate(1−)]: CHEBI:193569; formula C5H8NO4, charge -1; SMILES C[C@@H](C(=O)[O-])[C@H]([NH3+])C(=O)[O-]
Right side:
- mesaconate [mesaconate(2−)]: CHEBI:36986; formula C5H4O4, charge -2; SMILES C/C(=C\C(=O)[O-])C(=O)[O-]
- NH4(+) [ammonium]: CHEBI:28938; formula H4N, charge 1; SMILES [NH4+]
Reaction SMILES (left to right): C[C@@H](C(=O)[O-])[C@H]([NH3+])C(=O)[O-]>>C/C(=C\C(=O)[O-])C(=O)[O-].[H][N+]([H])([H])[H]
Status: approved, chemically balanced.

Literature: PMID:19670200, PMID:22005738
